# abcg
Organism: Homo sapiens
Source: HGNC, functional category of intercellular communication
Parent category: transporter

Members (5):
ABCG1, ABCG2, ABCG4, ABCG5, ABCG8